Pathway figure: Total Synthesis of (+)-Psymberin (Irciniastatin A): Catalytic Reagent Control as the Strategic Cornerstone
Paper: Total Synthesis of (+)-Psymberin (Irciniastatin A): Catalytic Reagent Control as the Strategic Cornerstone. Amos B. Smith, et al. Org Lett. ;10(24):5625-5628. PMC2750869, F5

Caption: Final elaboration of 8, the requisite cyclization precursor, entailed treatment of 2-butanone (21) with (−)-DIPCl and Et3N according to conditions developed by Paterson,, followed by addition of aldehyde (+)-20; cyclization precursor (8) was obtained as an inseparable mixture of diastereomers (5:1) in 86% yield (). Treatment with camphorsulfonic acid then led to the desired 2,6-trans-tetrahydropyran (+)-22 in 74%, in conjunction with 14% of the cis-congener (−)-23, the latter resulting from cyclization of the undesired C(13) α-hydroxyl epimer formed during the Paterson aldol reaction. Separation of (+)-22 and (−)-23 was now possible by flash chromatography on silica gel. Of special note, the cyclization proceeded exclusively via the 6-exotet pathway, without intervention of 7-endotet manifold, as determined by H NMR analysis. Since both processes are viewed as “allowed” vis-à-vis Baldwin rules, the six-membered ring transition state, in conjunction with the electron-withdrawing nature of the methyl ester that destabilizes cationic character at the α-position, conspire to favor reaction at the β-position to generate the required tetrahydropyran ring system. Methylation of the resultant secondary hydroxyl utilizing trimethyloxonium tetrafluoroborate with Proton Sponge® as base then furnished (+)-5, the 2,6-trans-tetrahydropyran fragment, in 92% yield.
